Pathway figure: Biomarker-driven feedback control of synthetic biology systems for next-generation personalized medicine
Paper: Biomarker-driven feedback control of synthetic biology systems for next-generation personalized medicine. Bozhidar-Adrian Stefanov, et al. Front Bioeng Biotechnol. 2022;10:986210. PMC9548536, F2
Possible Homo sapiens genes, matched automatically to the figure's text: PPARA, ATP8A2, FFAR1, NFATC1, NFATC2, NFATC3, NFATC4, NFAT5, CREB1, CREB3, CREB5, CREB3L1, CREB3L2, CREB3L3, CREB3L4, CREM, ATF1, ATF2, NEUROD1, HNF1B, GPR65, MAPK1, MAPK3, MAPK11, MAPK12, MAPK13, MAPK14, MAPK8, MAPK9, MAPK10

Caption: (A) Engineered closed-loop approach for the treatment of hyperlipidemia. The characteristic increase of blood free fatty acid concentration is used as a biomarker to activate GPCR40 and reroute the subsequent calcium signaling to an NFAT-operated promoter for the expression of a gene of interest (GOI) to deliver a therapeutic protein. Alternatively, a fusion transcription factor of TtgR DNA-binding domain and PPARα-sensing domain is used to control the expression of an appetite-reducing drug, pramlintide. (B) Engineered closed-loop approach for the treatment of type-1 diabetes-associated ketoacidosis. The characteristic decrease of blood pH is used as a biomarker. Through activation of TDAG8 in engineered cells and rerouting of cAMP signaling for insulin production, a closed-loop ketoacidosis response loop was established. (C) Engineered closed-loop approach for the treatment of type-1 diabetes. The characteristic increase of glucose concentration is used to generate a closed-loop circuit for the release of insulin. The hyperglycemia-induced intracellular increase in ATP triggers potassium efflux through ATP-gated channels, resulting in cell depolarization. This causes opening of voltage-gated calcium channels and induction of an NFAT-operated promoter, leading to the release of insulin. (D) Engineered closed-loop approaches for the treatment of type-2 diabetes. The characteristic increase of blood insulin concentration is used as a biomarker and activates insulin receptor signaling in engineered cells. This involves activation of the MAPK pathway, and subsequent activation of a chimeric TF consisting of Elk1 fused to the TetR DNA-binding domain, which drives the expression of adiponectin.
